Candidate Mus musculus genes, from OCR of the figure and alias matching: fh, Cbs, hs

Caption: Possible metabolic pathways modulated by a CO-sensitive CBS inhibition. Not only does CBS inhibition by CO alter remethylation cycle (blue arrows) and transsulfuration pathway (pink arrows) but it may also modulate methionine salvage pathway and polyamine metabolism. Dotted arrows and a line indicate activation and inhibition of corresponding enzymes by metabolites, respectively. ALAS aminolevulinic acid synthase, FH fumarate hydratase, CSE cystathionine γ-lyase, MAT methionine adenosyl transferase, αKG α-ketoglutarate, ALA aminolevulinic acid, PBG porphobilinogen, Hcy homocysteine, SAM S-adenosylmethionine, SAH S-adenosylhomocysteine
Paper: Carbon monoxide: impact on remethylation/transsulfuration metabolism and its pathophysiologic implications. Takako Hishiki, et al. J Mol Med (Berl). 2012 Mar;90(3):245-254. PMC3296020, F2
Pathway figure: Possible metabolic pathways modulated by a CO-sensitive CBS inhibition
